Pathway figure: Analyzing the Potential Biological Determinants of Autism Spectrum Disorder: From Neuroinflammation to the Kynurenine Pathway
Paper: Analyzing the Potential Biological Determinants of Autism Spectrum Disorder: From Neuroinflammation to the Kynurenine Pathway. Rosa Savino, et al. Brain Sci. 2020 Sep;10(9):631. PMC7563403, F1
Candidate Homo sapiens genes, from OCR of the figure and alias matching: ADO, IDO1, TSTD1

Caption: KYNUNERINE PATHWAY: indole-2,3-dioxygenase (IDO) and Tryptophan-2,3-dioxygenase (TDO) lead to Kynurenine synthesis from Tryptophan (TRP), which can be metabolized via two distinct pathways: the neuroprotective kynurenic acid (KYNA) branch via the KYN amino transferase enzyme (KAT), and the neurotoxic branch leading to the production of 3-hydroxy-L-KYN (3-HK) and quinolinic acid (QUIN).
